MNXR169293: reaction in the MetaNetX namespace

Reaction: AH2 + (7Z,10Z,13Z,16Z,19Z)-docosapentaenoate + O2 = 13R-hydroxy-(7Z,10Z,14E,16Z,19Z)-docosapentaenoate + A + H2O
Not balanced or not checked.
Compounds:
- AH2 (MNXM1105763; chebi:17499), H4*, charge 0, SMILES [H][*]([H])([H])[H]
- (7Z,10Z,13Z,16Z,19Z)-docosapentaenoate (MNXM726718; chebi:77224), C22H33O2, charge -1, SMILES CC/C=C\C/C=C\C/C=C\C/C=C\C/C=C\CCCCCC(=O)[O-]
- O2 (MNXM735438; chebi:15379), O2, charge 0, SMILES O=O
- 13R-hydroxy-(7Z,10Z,14E,16Z,19Z)-docosapentaenoate (MNXM163122; chebi:90824), C22H33O3, charge -1, SMILES CC/C=C\C/C=C\C=C\[C@H](O)C/C=C\C/C=C\CCCCCC(=O)[O-]
- A (MNXM35; chebi:13193), H4*, charge 0, SMILES [H][*]([H])([H])[H]
- H2O (WATER; mnx:WATER), H2O, charge 0, SMILES [H]O[H]

The same reaction in each source database:
- Rhea 48852: (7Z,10Z,13Z,16Z,19Z)-docosapentaenoate + AH2 + O2 = 13R-hydroxy-(7Z,10Z,14E,16Z,19Z)-docosapentaenoate + A + H2O
